Organism: Bos taurus (Bovine)

Member: Dihydroxyacetone phosphate acyltransferase, gene GNPAT, UniProt A4IF87, EC 2.3.1.42
  dihydroxyacetone phosphate + an acyl-CoA => a 1-acylglycerone 3-phosphate + CoA [RHEA:17657]
  dihydroxyacetone phosphate + hexadecanoyl-CoA => 1-hexadecanoylglycerone 3-phosphate + CoA [RHEA:40715]
  Location: Peroxisome membrane; Peripheral membrane protein; Matrix side
  Function: Dihydroxyacetonephosphate acyltransferase catalyzing the first step in the biosynthesis of plasmalogens, a subset of phospholipids that differ from other glycerolipids by having an alkyl chain attached through a vinyl ether linkage at the sn-1 position of the glycerol backbone, and which unique physical properties have an impact on various aspects of cell signaling and membrane biology.
  Evidence for the pathway: by similarity
Member: Cytosolic phospholipase A2, gene PLA2G4A, UniProt A4IFJ5, EC 3.1.1.4, 3.1.1.5
  a 1,2-diacyl-sn-glycero-3-phosphocholine + H2O => a 1-acyl-sn-glycero-3-phosphocholine + a fatty acid + H(+) [RHEA:15801]
  a 1-O-alkyl-2-acyl-sn-glycero-3-phosphocholine + H2O => a 1-O-alkyl-sn-glycero-3-phosphocholine + a fatty acid + H(+) [RHEA:36231]
  a 1-acyl-sn-glycero-3-phosphocholine + H2O => sn-glycerol 3-phosphocholine + a fatty acid + H(+) [RHEA:15177]
  1-hexadecanoyl-2-(5Z,8Z,11Z,14Z-eicosatetraenoyl)-sn-glycero-3-phosphocholine + H2O => 1-hexadecanoyl-sn-glycero-3-phosphocholine + (5Z,8Z,11Z,14Z)-eicosatetraenoate + H(+) [RHEA:40427]
  1,2-di-(5Z,8Z,11Z,14Z-eicosatetraenoyl)-sn-glycero-3-phosphocholine + H2O => 1-(5Z,8Z,11Z,14Z-eicosatetraenoyl)-sn-glycero-3-phosphocholine + (5Z,8Z,11Z,14Z)-eicosatetraenoate + H(+) [RHEA:41075]
  1-octadecanoyl-2-(5Z,8Z,11Z,14Z-eicosatetraenoyl)-sn-glycero-3-phosphocholine + H2O => 1-octadecanoyl-sn-glycero-3-phosphocholine + (5Z,8Z,11Z,14Z)-eicosatetraenoate + H(+) [RHEA:40519]
  1-hexadecanoyl-2-(9Z,12Z-octadecadienoyl)-sn-glycero-3-phosphocholine + H2O => (9Z,12Z)-octadecadienoate + 1-hexadecanoyl-sn-glycero-3-phosphocholine + H(+) [RHEA:40811]
  1-octadecanoyl-2-(9Z,12Z,15Z-octadecatrienoyl)-sn-glycero-3-phosphocholine + H2O => (9Z,12Z,15Z)-octadecatrienoate + 1-octadecanoyl-sn-glycero-3-phosphocholine + H(+) [RHEA:41307]
  1-(5Z,8Z,11Z,14Z-eicosatetraenoyl)-2-hexadecanoyl-sn-glycero-3-phosphocholine + H2O => 1-(5Z,8Z,11Z,14Z-eicosatetraenoyl)-sn-glycero-3-phosphocholine + hexadecanoate + H(+) [RHEA:41071]
  1-O-hexadecyl-2-(5Z,8Z,11Z,14Z)-eicosatetraenoyl-sn-glycero-3-phosphocholine + H2O => 1-O-hexadecyl-sn-glycero-3-phosphocholine + (5Z,8Z,11Z,14Z)-eicosatetraenoate + H(+) [RHEA:41067]
  1,2-di-(9Z-octadecenoyl)-sn-glycero-3-phospho-(1'-sn-glycerol) + H2O => 1-(9Z-octadecenoyl)-sn-glycero-3-phospho-(1'-sn-glycerol) + (9Z)-octadecenoate + H(+) [RHEA:41123]
  1-octadecanoyl-2-(5Z,8Z,11Z,14Z-eicosatetraenoyl)-sn-glycero-3-phosphate + H2O => 1-octadecanoyl-sn-glycero-3-phosphate + (5Z,8Z,11Z,14Z)-eicosatetraenoate + H(+) [RHEA:40451]
  1-hexadecanoyl-sn-glycero-3-phosphocholine + H2O => sn-glycerol 3-phosphocholine + hexadecanoate + H(+) [RHEA:40435]
  2-(prostaglandin E2)-sn-glycero-3-phosphoethanolamine + H2O => sn-glycero-3-phosphoethanolamine + prostaglandin E2 + H(+) [RHEA:53704]
  2-[(15S)-hydroxy-(5Z,8Z,11Z,13E)-eicosatetraenoyl]-sn-glycero-3-phosphocholine + H2O => (15S)-hydroxy-(5Z,8Z,11Z,13E)-eicosatetraenoate + sn-glycerol 3-phosphocholine + H(+) [RHEA:53700]
  2-[(15R)-hydroxy-(5Z,8Z,11Z,13E)-eicosatetraenoyl]-sn-glycero-3-phosphocholine + H2O => (15R)-hydroxy-(5Z,8Z,11Z,13E)-eicosatetraenoate + sn-glycerol 3-phosphocholine + H(+) [RHEA:53696]
  2-(prostaglandin E2)-sn-glycero-3-phosphocholine + H2O => prostaglandin E2 + sn-glycerol 3-phosphocholine + H(+) [RHEA:53692]
  2-[(11R)-hydroxy-(5Z,8Z,12E,14Z)-eicosatetraenoyl]-sn-glycero-3-phosphocholine + H2O => (11R)-hydroxy-(5Z,8Z,12E,14Z)-eicosatetraenoate + sn-glycerol 3-phosphocholine + H(+) [RHEA:53688]
  1-(5Z,8Z,11Z,14Z-eicosatetraenoyl)-2-O-hexadecyl-sn-glycero-3-phosphocholine + H2O => 2-O-hexadecyl-sn-glycero-3-phosphocholine + (5Z,8Z,11Z,14Z)-eicosatetraenoate + H(+) [RHEA:41271]
  1-octadecanoyl-2-(5Z,8Z,11Z,14Z-eicosatetraenoyl)-sn-glycero-3-phosphocholine + glycerol => 1-(5Z,8Z,11Z,14Z-eicosatetraenoyl)-glycerol + 1-octadecanoyl-sn-glycero-3-phosphocholine [RHEA:41099]
  1-octadecanoyl-2-(9Z,12Z,15Z-octadecatrienoyl)-sn-glycero-3-phosphocholine + glycerol => 1-(9Z,12Z,15Z-octadecatrienoyl)-glycerol + 1-octadecanoyl-sn-glycero-3-phosphocholine [RHEA:41087]
  Regulation: Activated by cytosolic calcium, which is necessary for binding to membrane lipids. Activated by phosphorylation in response to mitogenic stimuli.
  Location: Cytoplasm. Golgi apparatus membrane. Nucleus envelope
  Evidence for the pathway: by similarity

Pathway: glycerophospholipid metabolism (membrane lipid metabolism) in Bos taurus (Bovine).
